# Hydroxylamine reductase (hcp, b0873, UniProt P75825); also called Hybrid-cluster protein, HCP

Organism: Escherichia coli K-12 MG1655
EC: 1.7.99.1
Location: Cytoplasm
General function: Involved in oxidoreductase activity, acting on other nitrogenous compounds as donors
Specific function: Catalyzes the reduction of hydroxylamine to form NH(3) and H(2)O. Is also able to reduce hydroxylamine analogs such as methylhydroxylamine and hydroxyquinone. Might have a role as a scavenger of potentially toxic by-products of nitrate metabolism

## Reactions
Ammonia + Water + Acceptor <=> Hydroxylamine + Reduced acceptor
Hydroxylamine + cytochrome c nitrite reductase <=> Ammonia + Water + cytochrome c nitrite reductase
Ammonia + Water + an oxidized electron acceptor <= a reduced electron acceptor + hydroxylamine

## Metabolites
Ammonia; Hydrogen ion; Hydroxylamine; NAD; NADH; Water

## Gene Ontology
Component: cell part; cytoplasm; intracellular part
Function: binding; catalytic activity; iron-sulfur cluster binding; metal cluster binding; oxidoreductase activity; oxidoreductase activity, acting on other nitrogenous compounds as donors
Process: metabolic process; oxidation reduction

## References
PMID 9278503, PMID 16738553, PMID 8905232, PMID 10651802, PMID 12374823